# GRK-1

Organism: Bos taurus
Source: Phospho.ELM

Substrates and sites (2):
- GRK1 (G protein-coupled receptor kinase 1): S21 ANSAFIAARGSFDASSGPASR; S488 AKNIQDVGAFSTVKGVAFEKA; T489 KNIQDVGAFSTVKGVAFEKAD; PMID 1527025
- RHO (rhodopsin): T340 DDEASTTVSKTETSQVAPA; S343 ASTTVSKTETSQVAPA; PMID 9169442
